A biosynthetic gene cluster
Organism: Streptomyces ginsengnesis G7 (NCBI taxon 2971798)
Biosynthetic class: NRPS, Type I; PKS, Type I
Locus: CP102609.1, positions 1420783-1595312. Evidence linking the locus to the compound: Knock-out studies [doi:10.1039/D3NJ01124K]
Annotation: completeness complete, quality high, entry pending.

Genes, in cluster order
- NUT86_05685 (WDT53576.1): ATP-binding cassette domain-containing protein. predicted role: transport
- NUT86_05690 (WDT53577.1): ABC transporter permease subunit. predicted role: transport
- NUT86_05695 (WDT53578.1): ABC transporter permease. predicted role: transport
- NUT86_05700 (WDT53579.1): ABC transporter substrate-binding protein. predicted role: transport
- NUT86_05705 (WDT53580.1): TauD/TfdA family dioxygenase
- NUT86_05710 (WDT53581.1): ornithine cyclodeaminase family protein. predicted role: biosynthetic; domains AesA
- NUT86_05715 (WDT53582.1): Y4yA family PLP-dependent enzyme. predicted role: biosynthetic; domains AesB, Orn_Arg_deC_N
- NUT86_05720 (WDT53583.1): cysteine synthase family protein. predicted role: biosynthetic; domains AesC, PALP
- NUT86_05725 (WDT53584.1): MATE family efflux transporter. predicted role: transport
- NUT86_05730 (WDT53585.1): MFS transporter. predicted role: transport
- NUT86_05735 (WDT53586.1): MarR family transcriptional regulator. predicted role: regulatory
- NUT86_05740 (WDT53587.1): YncE family protein
- NUT86_05745 (WDT53588.1): DUF3327 domain-containing protein. predicted role: biosynthetic, additional
- fes (NUT86_05750, WDT53589.1): enterochelin esterase. predicted role: biosynthetic, additional; EC 3.1.1.-
- NUT86_05755 (WDT53590.1): MbtH family protein
- NUT86_05760 (WDT53591.1): amino acid adenylation domain-containing protein. predicted role: biosynthetic; domain order Condensation_Starter - AMP-binding - PCP - Thioesterase
- NUT86_05765 (WDT53592.1): phosphopantetheine-binding protein. predicted role: biosynthetic, additional; domain order PP-binding
- NUT86_05770 (WDT53593.1): isochorismatase family protein. predicted role: biosynthetic, additional
- NUT86_05775 (WDT53594.1): (2,3-dihydroxybenzoyl)adenylate synthase. predicted role: biosynthetic, additional; domain order AMP-binding
- NUT86_05780 (WDT53595.1): isochorismate synthase. predicted role: biosynthetic; domains EntC; EC 5.4.4.2
- NUT86_05785 (WDT53596.1): 2,3-dihydro-2,3-dihydroxybenzoate dehydrogenase. predicted role: biosynthetic; domain order PKS_KR; EC 1.3.1.28
- NUT86_05790 (WDT53597.1): iron-siderophore ABC transporter substrate-binding protein. predicted role: transport
- NUT86_05795 (WDT53598.1): iron ABC transporter permease. predicted role: transport
- NUT86_05800 (WDT53599.1): iron ABC transporter permease. predicted role: transport
- NUT86_05805 (WDT53600.1): ABC transporter ATP-binding protein. predicted role: transport
- NUT86_05810 (WDT53601.1): helix-turn-helix domain-containing protein
- NUT86_05815 (WDT53602.1): hypothetical protein
- NUT86_05825 (WDT53603.1): tyrosinase cofactor. predicted role: biosynthetic; domains melC
- NUT86_05830 (WDT53604.1): tyrosinase family protein
- NUT86_05835 (WDT53605.1): response regulator transcription factor. predicted role: regulatory
- NUT86_05840 (WDT59839.1): histidine kinase. predicted role: regulatory
- NUT86_05845 (WDT53606.1): TetR/AcrR family transcriptional regulator. predicted role: regulatory
- NUT86_05850 (WDT53607.1): amidase. predicted role: biosynthetic, additional
- NUT86_05855 (WDT53608.1): hypothetical protein
- NUT86_05860 (WDT53609.1): MBL fold metallo-hydrolase
- NUT86_05865 (WDT53610.1): hypothetical protein
- NUT86_05870 (WDT53611.1): glucose 1-dehydrogenase. predicted role: biosynthetic, additional; domain order PKS_KR; EC 1.1.1.47
- NUT86_05875 (WDT53612.1): hypothetical protein
- NUT86_05880 (WDT53613.1): AbgT family transporter
- NUT86_05885 (WDT53614.1): amidase family protein. predicted role: biosynthetic, additional
- NUT86_05890 (WDT53615.1): AsnC family transcriptional regulator. predicted role: regulatory
- NUT86_05895 (WDT53616.1): FAD-dependent oxidoreductase
- NUT86_05900 (WDT53617.1): alpha/beta fold hydrolase. predicted role: biosynthetic, additional; domain order Thioesterase
- NUT86_05905 (WDT53618.1): aminoglycoside phosphotransferase family protein
- NUT86_05910 (WDT53619.1): DUF3159 domain-containing protein
- NUT86_05915 (WDT53620.1): hypothetical protein
- NUT86_05920 (WDT53621.1): cytochrome P450. predicted role: biosynthetic, additional; domains p450
- NUT86_05925 (WDT53622.1): type I polyketide synthase. predicted role: biosynthetic; domain order PKS_PP - PKS_KS(Modular-KS) - PKS_AT - PKS_DH - PKS_KR - PKS_PP - PKS_Docking_Cterm
- NUT86_05930 (WDT53623.1): VCBS repeat-containing protein
- NUT86_05935 (WDT53624.1): amino acid adenylation domain-containing protein. predicted role: biosynthetic; domain order Condensation_LCL - AMP-binding - PCP
- NUT86_05940 (WDT53625.1): hypothetical protein
- NUT86_05945 (WDT53626.1): type I polyketide synthase. predicted role: biosynthetic; domain order PKS_Docking_Nterm - PKS_KS(Modular-KS) - PKS_AT - PKS_DH - PKS_KR - PKS_PP - PKS_KS(Modular-KS) - PKS_AT - PKS_KR - PKS_PP
- NUT86_05950 (WDT53627.1): SDR family NAD(P)-dependent oxidoreductase. predicted role: biosynthetic; domain order PKS_Docking_Nterm - PKS_KS(Modular-KS) - PKS_AT - PKS_KR - PKS_PP - PKS_KS(Modular-KS) - PKS_AT - PKS_DH - PKS_ER - PKS_KR - ACP - PKS_Docking_Cterm
- NUT86_05955 (WDT53628.1): SDR family NAD(P)-dependent oxidoreductase. predicted role: biosynthetic; domain order PKS_KS(Modular-KS) - PKS_AT - PKS_DH - PKS_ER - PKS_KR - PKS_PP - PKS_KS(Modular-KS) - PKS_AT - PKS_DH - PKS_KR - PKS_PP - PKS_KS(Modular-KS) - PKS_AT - PKS_DH - PKS_KR - PKS_PP - PKS_Docking_Cterm
- NUT86_05960 (WDT59840.1): type I polyketide synthase. predicted role: biosynthetic; domain order PKS_KS(Modular-KS) - PKS_AT - PKS_DH - PKS_KR - PKS_PP - PKS_Docking_Cterm
- NUT86_05965: polyketide synthase docking domain-containing protein. domain order PKS_Docking_Nterm
- NUT86_05970 (WDT53629.1): SDR family NAD(P)-dependent oxidoreductase. predicted role: biosynthetic; domain order PKS_Docking_Nterm - PKS_KS(Modular-KS) - PKS_AT - PKS_DH - PKS_KR - PKS_PP - PKS_KS(Modular-KS) - PKS_AT - PKS_DH - PKS_KR - ACP - PKS_Docking_Cterm
- NUT86_05975 (WDT53630.1): type I polyketide synthase. predicted role: biosynthetic; domain order PKS_Docking_Nterm - PKS_KS(Modular-KS) - PKS_AT - PKS_DH - PKS_KR - PKS_PP - PKS_KS(Modular-KS) - PKS_AT - PKS_DH - PKS_KR - PKS_PP - PKS_KS(Modular-KS) - PKS_AT - PKS_DH - PKS_KR - PKS_PP - PKS_KS(Modular-KS) - PKS_AT - PKS_DH - PKS_KR - ACP - PKS_Docking_Cterm
- NUT86_05980 (WDT53631.1): type I polyketide synthase. predicted role: biosynthetic; domain order PKS_Docking_Nterm - PKS_KS(Modular-KS) - PKS_AT - PKS_DH - PKS_KR - PKS_PP - PKS_KS(Modular-KS) - PKS_AT - PKS_DH - PKS_KR - PKS_PP - PKS_Docking_Cterm
- NUT86_05985 (WDT53632.1): hypothetical protein
- NUT86_05990 (WDT53633.1): ACP S-malonyltransferase. predicted role: biosynthetic, additional; domain order PKS_AT
- NUT86_05995: IS5/IS1182 family transposase
- NUT86_06000 (WDT53634.1): hypothetical protein
- NUT86_06005 (WDT53635.1): response regulator transcription factor. predicted role: regulatory
- NUT86_06010 (WDT53636.1): histidine kinase. predicted role: regulatory
- NUT86_06015 (WDT53637.1): hypothetical protein
- NUT86_06020 (WDT53638.1): AAA family ATPase. predicted role: regulatory
- NUT86_06025 (WDT53639.1): acyl--CoA ligase. predicted role: biosynthetic, additional; domain order AMP-binding
- NUT86_06030 (WDT53640.1): carbon-nitrogen hydrolase family protein. predicted role: biosynthetic, additional
- NUT86_06035 (WDT53641.1): prolyl oligopeptidase family serine peptidase. predicted role: biosynthetic, additional; domains Peptidase_S9
- NUT86_06040 (WDT59841.1): Rieske (2Fe-2S) protein
- NUT86_06045 (WDT53642.1): cytochrome P450. predicted role: biosynthetic, additional; domains p450

References: doi:10.1039/D3NJ01124K, doi:10.7164/antibiotics.44.288

This cluster makes lydicamycin (MIBiG BGC0003042).

Compounds
- lydicamycin: SMILES CC1=C[C@@H]2[C@@H](CC[C@H]([C@H]2O)O)[C@@]([C@@H]1CCC(C)C(/C(=C/CC(/C=C/C(C)C(/C=C/CC(/C(=C/CC(CC3CCCN3C(=N)N)O)/C)O)O)O)/C)O)(C)C(=C4C(=O)CNC4=O)O; structure evidence: NMR [doi:10.7164/antibiotics.44.288]; database ids npatlas:NPA020675